alpha-D-Glu-(1->6)-alpha-D,D-Hep-(1->3)-beta-L-Fuc-(1->3)-alpha-D-GlcNAc-diphospho-ditrans,octacis-undecaprenol (cpd47402) in ModelSEED biochemistry

formula C82H135NO27P2, charge -2, mass 1628.906; SMILES CC(=O)N[C@H]1[C@@H](OP(=O)([O-])OP(=O)([O-])OC/C=C(/C)CC/C=C(/C)CC/C=C(/C)CC/C=C(/C)CC/C=C(/C)CC/C=C(/C)CC/C=C(/C)CC/C=C(/C)CC/C=C(\C)CC/C=C(\C)CCC=C(C)C)O[C@H](CO)[C@@H](O)[C@@H]1O[C@H]1O[C@@H](C)[C@@H](O)[C@@H](O[C@H]2O[C@H]([C@@H](CO)O[C@H]3O[C@H](CO)[C@@H](O)[C@H](O)[C@H]3O)[C@@H](O)[C@H](O)[C@@H]2O)[C@@H]1O; InChIKey KJWXBPJHKKSRBZ-AZSBQXGLSA-L

MetaCyc CPD2DNV-25

Formed in:
- UDP-glucose + alpha-D,D-Hep-(1->3)-beta-L-Fuc-(1->3)-alpha-D-GlcNAc-diphospho-ditrans,octacis-undecaprenol <=> UDP + H+ + alpha-D-Glu-(1->6)-alpha-D,D-Hep-(1->3)-beta-L-Fuc-(1->3)-alpha-D-GlcNAc-diphospho-ditrans,octacis-undecaprenol (rxn59694)
Consumed in:
- UDP-glucose + alpha-D-Glu-(1->6)-alpha-D,D-Hep-(1->3)-beta-L-Fuc-(1->3)-alpha-D-GlcNAc-diphospho-ditrans,octacis-undecaprenol <=> UDP + H+ + [alpha-D-Glu-(1->6)]2-alpha-D,D-Hep-(1->3)-beta-L-Fuc-(1->3)-alpha-D-GlcNAc-diphospho-ditrans,octacis-undecaprenol (rxn59841)